Pathway figure: Proteasome-dependent proteolysis has a critical role in fine-tuning the feedback inhibition of cytokinin signaling
Paper: Proteasome-dependent proteolysis has a critical role in fine-tuning the feedback inhibition of cytokinin signaling. Jasmina Kurepa, et al. Plant Signal Behav. 2013 Mar 1;8(3):e23474. PMC3676517, F1

Caption: Figure 1. AXR1 promotes the cytokinin response by suppressing the accumulation of response inhibitors. Cytokinin (CK) is perceived by the AHK receptors leading to their autophosphorylation. The phosphoryl group is then transferred from the AHKs via the AHPs onto the response-activating type-B ARRs and the response-inhibiting type-A ARRs. AXR1, a key enzyme of the RUB protein modification pathway, promotes RUB attachment on the CUL subunit of the CRL class of ubiquitin ligases. RUB modification of an as-yet-unidentified CRL increases its affinity for the type-A ARRs and leads to their polyubiquitination and subsequent degradation by the 26S proteasome.
